HCN4 (Homo sapiens): relations recorded in Comparative Toxicogenomics Database
This database curates links between chemicals and genes. Its gene-to-gene pairs are inferred by rule, often only because both genes are linked to the same chemical, so the cited papers may not show a direct effect.

HCN4 has its expression controlled by NOG [PMID 27188386].
HCN4 has its state changed by ALB [PMID 17618427, 32234357]; CYP1A2 [PMID 32234357]; CYP2C9 [PMID 32234357]; ESR1 [PMID 27273787, 32234357]; MED25 [PMID 27273787, 32234357].
HCN4 is affected by N(alpha)-methyl-L-tryptophan [PMID 31054353]; S-(1,2-dichlorovinyl)-L-cysteine [PMID 35811015]; aconitine [PMID 32234357]; aflatoxin B1 [PMID 22100608, 27153756, 30157460]; aldehyde [PMID 25014914]; all-trans-retinoic acid [PMID 23284745]; benzo[a]pyrene [PMID 27901495, 30157460]; benzo[e]pyrene [PMID 30157460]; butanal [PMID 26079696]; diazinon [PMID 22964155]; dorsomorphin [PMID 27188386]; doxorubicin [PMID 29803840]; entinostat [PMID 26272509, 27188386]; flecainide [PMID 19498275]; formaldehyde [PMID 27905399]; iron dichloride [PMID 35984750]; lipopolysaccharide [PMID 35811015]; methapyrilene [PMID 30157460]; paracetamol [PMID 29067470, 33387578]; pentanal [PMID 26079696]; propanal [PMID 26079696]; sodium arsenite [PMID 34032870]; sunitinib [PMID 31533062]; triclosan [PMID 30510588].
HCN4 is in a complex with NOTCH1.